lipoamidase
KEGG ortholog K26817
Symbol: lpa
EC: 3.5.1.138

Functional classification
- KEGG Orthology (KO) > Not Included in Pathway or Brite > Unclassified: metabolism > Enzymes with EC numbers
- Enzymes > 3. Hydrolases > 3.5  Acting on carbon-nitrogen bonds, other than peptide bonds > 3.5.1  In linear amides > 3.5.1.138  lipoamidase

Cross-references
- COG: COG0154

References
- Jiang Y and Cronan JE. Expression cloning and demonstration of Enterococcus faecalis lipoamidase (pyruvate dehydrogenase inactivase) as a Ser-Ser-Lys triad amidohydrolase. J Biol Chem 280:2244-56 (2005) doi:10.1074/jbc.M408612200
